# dme-miR-286-3p

Organism: Drosophila melanogaster
Source: miRTarBase
Content: experimentally tested microRNA to target interactions; genes are those of the organism named

Tested and not found to be a functional target (1):
- boss (bride of sevenless): Luciferase reporter assay; PMID 15738385
